KRTAP2-2
Organism: Homo sapiens
Identifier: Q9BYT5
Protein name: Keratin-associated protein 2-2

Regulation collected from pathway and interaction resources:
1. AR (Androgen receptor) regulates transcription of KRTAP2-2 [HTRIdb; PMID 20610535]

Intercellular roles and location: intracellular